Toll-like receptor 9 (gene TLR9, UniProt Q9NR96, HMDBP02761, locus 3p21.3); also called CD289 antigen

Organism: Homo sapiens
Type: enzyme
Location: Lysosome; Cytoplasmic vesicle; Endoplasmic reticulum membrane; Single-pass type I membrane protein; Endosome; phagosome
General function: Involved in protein binding
Specific function: Key component of innate and adaptive immunity. TLRs (Toll-like receptors) control host immune response against pathogens through recognition of molecular patterns specific of microorganisms. TLR9 is a nucleotide-sensing TLR which is activated by unmethylated cytidine-phosphate-guanosine (CpG) dinucleotides. Acts via MYD88 and TRAF6, leading to NF-kappa-B activation, cytokine secretion and the inflammatory response
Domains: LRR_1 (PF00560), TIR (PF01582)

Associated metabolites:
Chloroquine (PMID 14579285, 15307186, 15762869, 16148144, 16849519); Hydroxychloroquine (PMID 18220957, 14579285)

Gene Ontology:
Component: cell part; intrinsic to membrane; membrane part
Function: molecular transducer activity; signal transducer activity; protein binding; transmembrane receptor activity; receptor activity; binding
Process: response to stress; regulation of biological process; biological regulation; innate immune response; defense response; response to stimulus; regulation of cellular process; signal transduction

References:
PMID 15489334, PMID 16959974, PMID 12975309, PMID 18810425, PMID 11022119, PMID 11022120, PMID 11130078, PMID 11564765